PARPs and ADP-Ribosylation: Fifty Years… and Counting
PARPs and ADP-Ribosylation: Fifty Years… and Counting. W. Lee Kraus. Mol Cell. ;58(6):902-910. PMC4477203, Figure 1

Pathway for the biosynthesis of NAD+ and poly(ADP-ribose) (PAR) from precursors, showing the chemical structures of the precursors, intermediates, and products, as well as the enzymes catalyzing each reaction (listed in blue text).(A) Biosynthesis of NAD+ in a pathway leading from nicotinamide (NAM), through nicotinamide mononucleotide (NMN), to NAD+. Nicotinamide phosphoribosyltransferase (NAMPT) catalyzes the synthesis of NMN from NAM and 5-phosphoribosyl-1-pyrophosphate (PRPP). Nicotinamide adenylyltransferase-1, -2, or -3 (NMNAT-1, -2, or -3) catalyzes the synthesis of NAD+ from NMN and ATP.(B) Biosynthesis of PAR from NAD+ on a target protein, catalyzed by PARPs. PAR can be elongated by the addition of ADP-ribose units (grey highlight) in a linear (red) or branched (purple) manner.
